Organism: Cyanidium caldarium (Red alga)

Sub-pathway: precorrin-2 from uroporphyrinogen III
Step 1 of 1: Uroporphyrinogen-III C-methyltransferase, gene cobA, UniProt O19889, EC 2.1.1.107
  uroporphyrinogen III + 2 S-adenosyl-L-methionine => precorrin-2 + 2 S-adenosyl-L-homocysteine + H(+) [RHEA:32459]
  Location: Plastid, chloroplast
  Function: Catalyzes the two successive C-2 and C-7 methylation reactions involved in the conversion of uroporphyrinogen III to precorrin-2 via the intermediate formation of precorrin-1. It is a step in the biosynthesis of both cobalamin (vitamin B12) and siroheme.
  Evidence for the pathway: by similarity

Pathway: adenosylcobalamin biosynthesis (cofactor biosynthesis) in Cyanidium caldarium (Red alga).
